# Falecalcitriol (JAN/INN)
KEGG drug D01662
Also called: Hornel (TN)

Properties:
* Formula: C27H38F6O3
* Exact mass: 524.2725
* Mol weight: 524.58

Efficacy:
* Antirachitic, Vitamin D receptor agonist

Targets:
* NR1I1 (VDR)

Pathways of the targets:
* Endocrine and other factor-regulated calcium reabsorption (hsa04961)
* Mineral absorption (hsa04978)

Class:
* Gastrointestinal agent
* DG01607  Vitamin D derivatives
* DG01606  Activated vitamin D3

Classification:
* Therapeutic category of drugs in Japan > 3  Agents affecting metabolism > 31  Vitamins > 311  Vitamins A and D preparations > 3112  Synthetic vitamin D preparations
* Drug groups > Gastrointestinal agent > DG01607  Vitamin D derivatives > DG01606  Activated vitamin D3
* Target-based classification of drugs > Nuclear receptors > Thyroid hormone like receptors > Vitamin D3 like receptor > NR1I1 (VDR)
* New drug approvals in Japan [br08318.html] > Drugs with new active ingredients
* New drug approvals in the USA, Europe and Japan [br08328.html] > Approval dates by FDA, EMA and PMDA

Comment:
* activated vitamin D3
* Therapeutic category: 3112
* Product: D01662<JP>

Cross-references:
* CAS: 83805-11-2
* PubChem: 7848725
* ChEBI: 31590
* LigandBox: D01662
* J-GLOBAL: J439.006G
